Kinetic measurements of one enzymatic reaction
Pyrococcus horikoshii: amino-acid racemase (EC 5.1.1.10), PH0138 (O57878). Source: First characterization of an archaeal amino acid racemase with broad substrate specificity from the hyperthermophile Pyrococcus horikoshii OT-3 (PMID 28343923).
  - forward direction; cofactor Pyridoxal phosphate; rate law Michaelis-Menten; recombinant; 80 °C; concentration(Pyridoxal phosphate) 4e-05 M, concentration(unknown compound) 10 mg/ml, kcat/Km(D-Alloisoleucine) 4120 ± 470 M^-1 s^-1, Vmax 0.0004317 ± 2.05e-05 mol s^-1 g^-1, concentration(D-Alloisoleucine) 0.002 to 0.02 M, Km(D-Alloisoleucine) 0.00954 ± 0.000991 M

Reaction: D-Alloisoleucine <-> L-Alloisoleucine (SABIO-RK)